dync1li1 (ZFIN:ZDB-GENE-030131-4108)
GO-CAM causal activity model. Organism: Danio rerio.

Annotated activities:
- dync1li1 acts causally upstream of or within regulation of mitotic cell cycle, embryonic [PMID 28003657]
- dync1li1 acts causally upstream of or within regulation of mitotic spindle organization [PMID 28003657]